homeobox protein Nkx-6.3
KEGG ortholog K09351
Symbol: NKX6-3

Functional classification
KEGG Orthology (KO) > Brite Hierarchies > Protein families: genetic information processing > Transcription factors
Transcription factors > Eukaryotic type > Helix-turn-helix > Homeo domain ANTP: NKL

Genes in model organisms
Homo sapiens (human): NKX6-3
Mus musculus (house mouse): Nkx6-3
Rattus norvegicus (rat): Nkx6-3
Danio rerio (zebrafish): nkx6-3

References
Choi MY et al. Requirement of the tissue-restricted homeodomain transcription factor Nkx6.3 in differentiation of gastrin-producing G cells in the stomach antrum. Mol Cell Biol 28:3208-18 (2008) doi:10.1128/MCB.01737-07
